Reaction: H2O + Benzyloxycarbonyl-Ala-Ala-Nle-p-nitroanilide <-> 4-Nitroaniline + Benzyloxycarbonyl-Ala-Ala-Nle (SABIO-RK)

Bacillus subtilis: subtilisin (EC 3.4.21.62).
  - Benzyloxycarbonyl-Ala-Ala-Nle-p-nitroanilide + H2O => Benzyloxycarbonyl-Ala-Ala-Nle + 4-Nitroaniline; rate law Michaelis-Menten; pH 8.5, 25 °C; kcat 17 s^-1, kcat/Km(Benzyloxycarbonyl-Ala-Ala-Nle-p-nitroanilide) 6.47e+05 M^-1 s^-1, Km(Benzyloxycarbonyl-Ala-Ala-Nle-p-nitroanilide) 2.62e-05 M